RALYL
Organism: Homo sapiens
Identifier: Q86SE5
Protein name: RNA-binding Raly-like protein

Regulation collected from pathway and interaction resources:
- AR (Androgen receptor) regulates transcription of RALYL [HTRIdb; PMID 20610535]
- FOXP3 (Forkhead box protein P3) regulates transcription of RALYL [HTRIdb; PMID 20554955]
- hsa-miR-483-3p targets the mRNA of RALYL [miRTarBase; PMID 33219048]
- Binding partners, no direction known: AEBP2 [HPRD, SPIKE; PMID 16189514]; CCDC85B [HPRD, SPIKE; PMID 16189514]; EWSR1 [HPRD, SPIKE; PMID 16189514]; FXR2 [HPRD, SPIKE; PMID 16189514]; HNRNPC [HPRD, HuRI, IntAct, SPIKE; PMID 16189514, 19447967, 25416956]; LMO3 [HPRD, SPIKE; PMID 16189514]; MCRS1 [HPRD, SPIKE; PMID 16189514]; RALY [HINT, HuRI; PMID 33961781]; RALYL [HPRD, HuRI, IntAct; PMID 16189514, 19447967, 25416956]; RBM41 [HPRD, IntAct, SPIKE; PMID 16189514, 25416956]; THAP1 [HINT, HPRD, HuRI, IntAct, SPIKE; PMID 25910212, 16189514, 25416956, 32296183]; ZNF408 [HPRD, SPIKE; PMID 16189514]

Intercellular roles and location: intracellular